orn
Escherichia coli K-12 MG1655, RegulonDB 14.5

Location: 4391604-4392149, forward strand
Promoter sequences: the transcription start is the capital letter

Genes in order:
1. orn (b4162): oligoribonuclease

Transcription units:
- orn; activated by GlaR. Weak evidence.
